Relations of Homo sapiens PAFAH1B1 in Comparative Toxicogenomics Database, through Pathway Commons
This database curates links between chemicals and genes. Its gene-to-gene pairs are inferred by rule, often only because both genes are linked to the same chemical, so the cited papers may not show a direct effect.

PAFAH1B1 changes the state of ALG2 [PMID 15001556, 18997320]; ALOX5 [PMID 7577949, 15001556]; ALPP [PMID 15001556, 16815919]; ANXA5 [PMID 11578147, 15001556, 16076491]; AOC1 [PMID 12072962, 15001556]; BID [PMID 15001556, 19284563]; CALM1 [PMID 15001556, 15381065, 15628869]; CAPN1 [PMID 15001556, 31398423]; CASR [PMID 15001556]; CDK5R1 [PMID 15001556, 18242949]; CP [PMID 15001556, 17242517]; F8 [PMID 11513607, 15001556]; GABBR1 [PMID 15001556, 15627515]; GABBR2 [PMID 15001556, 15627515]; GAST [PMID 9277405, 15001556]; IL1B [PMID 15001556, 21320518]; IL2 [PMID 15001556, 21320518]; ITGB1BP2 [PMID 15001556, 23184943]; ITIH1 [PMID 15001556, 16768462]; ITIH2 [PMID 15001556, 16768462]; MARCO [PMID 15001556, 18836211]; MGP [PMID 15001556, 18369157]; MMP2 [PMID 15001556, 22314268]; MMP9 [PMID 15001556, 22314268]; OCLN [PMID 11054866, 15001556].
PAFAH1B1 changes the state of PCDH19 [PMID 15001556, 18469813]; PRL [PMID 6197504, 15001556]; PRLR [PMID 6197504, 15001556]; PTK2 [PMID 10640419, 11054866, 15001556, 29803841]; RYR1 [PMID 15001556, 15381065, 15628869]; S100A13 [PMID 15001556, 16766622]; S100A2 [PMID 15001556, 17239974]; S100A8 [PMID 15001556, 17050004]; S100A9 [PMID 15001556, 17050004]; SOD1 [PMID 15001556]; SUGT1 [PMID 15001556, 23184943]; TJP1 [PMID 11054866, 15001556]; TNFAIP6 [PMID 15001556, 16768462]; TNNC1 [PMID 15001556, 18212018]; UMOD [PMID 15001556, 35263610]; WNT5A [PMID 15001556, 24658506].
PAFAH1B1 controls production of Ca ++ [PMID 15001556].
PAFAH1B1 has its expression controlled by FGF2 [PMID 37664457]; NOG [PMID 27188386]; TP53 [PMID 15016801].
PAFAH1B1 has its state changed by ABCB1 [PMID 25728017, 28903495]; ALAD [PMID 16341691, 19515364, 20510440, 28903495, 30025905, 30081045]; ALDH2 [PMID 28212632, 28903495]; BACH1 [PMID 28903495, 36096218]; GCLM [PMID 25728017, 28903495]; GSTT1 [PMID 25728017, 28903495]; HECTD4 [PMID 28212632, 28903495]; MT2A [PMID 22005883, 28903495]; MYL2 [PMID 28212632, 28903495]; SLC11A2 [PMID 25483413, 28903495]; SLC4A7 [PMID 17687451, 28903495]; STIM1 [PMID 24953315, 28903495]; TRPC1 [PMID 24953315, 28903495]; VDR [PMID 19515364, 20692022, 23433214, 28903495].
PAFAH1B1 is affected by 14-Deoxy-11,12-didehydroandrographolide [PMID 22101062]; 17beta-estradiol [PMID 21826169]; 5-fluorouracil; Aflatoxin B2 alpha [PMID 30157460]; Arsenic Trioxide [PMID 25419056]; Cuprizon [PMID 34122009]; FR900359 [PMID 37730182]; Resveratrol [PMID 23557933]; Selenium [PMID 19244175]; Vitamin E [PMID 19244175]; Zinc deficiency [PMID 18593933]; aflatoxin B1 [PMID 27153756]; aristolochic acid A [PMID 33212167]; atrazine [PMID 22378314]; benzatropine [PMID 34122009]; benzene [PMID 19162166]; benzo[a]pyrene [PMID 15034205, 20064835, 27901495, 30157460]; benzo[a]pyrene diol epoxide I [PMID 19150397]; bisphenol A [PMID 30816183, 33670352, 37567409]; bisphenol F [PMID 34186270]; butanal [PMID 26079696]; cadmium atom [PMID 35301059]; chloropicrin [PMID 26352163]; cisplatin [PMID 21858171]; cobalt dichloride [PMID 19376846].
PAFAH1B1 is affected by copper(II) sulfate [PMID 19549813]; cyclosporin A [PMID 25562108]; deguelin [PMID 33512557]; dorsomorphin [PMID 27188386]; ivermectin [PMID 32959892]; lead(0) [PMID 28903495]; methylmercury chloride [PMID 28001369]; methylparaben [PMID 31745603]; paracetamol [PMID 21420995]; perfluorooctanoic acid [PMID 23978341]; phenylmercury acetate [PMID 26272509, 27188386]; piroxicam [PMID 21858171]; quercetin [PMID 15221776]; tert-butyl hydroperoxide [PMID 15336504]; trichostatin A [PMID 24935251, 26272509, 27188386]; valproic acid [PMID 23179753, 24383497, 25192806, 25979313, 26272509, 27188386 and 2 more]; vorinostat [PMID 27188386].